Organism: Bos taurus
Type: enzyme
EC: 1.1.1.1, 1.1.1.-, 1.1.1.284
General function: Energy production and conversion
Specific function: Class-III ADH is remarkably ineffective in oxidizing ethanol, but it readily catalyzes the oxidation of long-chain primary alcohols and the oxidation of S-(hydroxymethyl) glutathione.

Reactions
3,4-Dihydroxymandelaldehyde + NAD => NADH + 3,4-Dihydroxyphenylglycol
11-cis-Retinaldehyde + NAD => Retinal + NADH

Associated metabolites
NAD; Acetaldehyde; Zinc; NADH; S-(Hydroxymethyl)glutathione

Pathways
Ethanol Degradation (SMP0087192); Retinol Metabolism (SMP0087260); Tyrosine Metabolism (SMP0087235)

Protein: Alcohol dehydrogenase class-3 (gene ADH5, UniProt Q3ZC42, BMDBP00991)